ARHGAP11B: pathway-derived functional interactions
Reactome functional interaction network. Organism: Homo sapiens.

- ARHGAP11B acts on [catalysis] RHOA.